MTA3: pathway-derived functional interactions
Reactome functional interaction network. Organism: Homo sapiens.

- MTA3 acts on [activation] TAF1A, TAF1B, TAF1C, TAF1D, TBP, UBTF.
- MTA3 acts on [catalysis, same complex, shared input] H3-3A, H3C1, H3C15, H4C1.
- MTA3 inhibits (-) [inhibition, same reaction] SNAI1.
- MTA3 inhibits (-) [inhibition] SNAI3.
- MTA3 inhibits (-) and is acted on by [activation, inhibition, same complex, shared input] EBF2, HNRNPU.
- MTA3 inhibits (-) and is acted on by [activation, inhibition] ATF2, EGR1, MAF1, PPARG, PPARGC1A, RXRA, TP53.
- MTA3 is functionally linked, without direction, to [same complex, same reaction, shared input] HDAC1, ZNF423.
- MTA3 is functionally linked, without direction, to [same complex, same reaction] CHD3, CHD4, HDAC2, MBD3, RBBP4, RBBP7.
- MTA3 is functionally linked, without direction, to [same complex, shared input] ACTB, ACTL6A, ARID1A, ARID1B, BCL7A, BCL7B, BCL7C, C19ORF84, DNMT3A, DNMT3L, DPF1, DPF2, DPF3, EHMT2, ERCC6, PIWIL4, SALL4, SMARCA2, SMARCA4, SMARCB1, SMARCC1, SMARCC2, SMARCD1, SMARCD2, SMARCD3, SMARCE1, SPOCD1, SS18, SS18L1, TRIM28, TTF1, ZNF93.
- MTA3 is functionally linked, without direction, to [same reaction] ARID4A, ARID4B, BRMS1, HDAC3, HDAC5, HDAC7, HMG20B, JUN, KDM1A, MECOM, MTA1, MTA2, NR2E1, PHF21A, RCOR1, REST, SAP18, SAP30, SAP30L, SNAI2, SUDS3.